Organism: Prochlorococcus marinus (strain AS9601)

Sub-pathway: L-arginine from L-ornithine and carbamoyl phosphate
Step 2 of 3: Argininosuccinate synthase, gene argG (A9601_19171), UniProt A2BTT9, EC 6.3.4.5
  L-citrulline + L-aspartate + ATP = 2-(N(omega)-L-arginino)succinate + AMP + diphosphate + H(+) [RHEA:10932]
  Location: Cytoplasm
  Evidence for the pathway: by sequence model
Step 3 of 3: Argininosuccinate lyase, gene argH (A9601_00111), UniProt A2BND8, EC 4.3.2.1
  2-(N(omega)-L-arginino)succinate = fumarate + L-arginine [RHEA:24020]
  Location: Cytoplasm
  Evidence for the pathway: by sequence model

Sub-pathway: N(2)-acetyl-L-ornithine from L-glutamate
Step 2 of 4: Acetylglutamate kinase, gene argB (A9601_05561), UniProt A2BPY1, EC 2.7.2.8
  N-acetyl-L-glutamate + ATP = N-acetyl-L-glutamyl 5-phosphate + ADP [RHEA:14629]
  Location: Cytoplasm
  Function: Catalyzes the ATP-dependent phosphorylation of N-acetyl-L-glutamate.
  Evidence for the pathway: by sequence model
Step 3 of 4: N-acetyl-gamma-glutamyl-phosphate reductase, gene argC (A9601_09691), UniProt A2BR42, EC 1.2.1.38
  N-acetyl-L-glutamate 5-semialdehyde + phosphate + NADP(+) = N-acetyl-L-glutamyl 5-phosphate + NADPH + H(+) [RHEA:21588]
  Location: Cytoplasm
  Function: Catalyzes the NADPH-dependent reduction of N-acetyl-5-glutamyl phosphate to yield N-acetyl-L-glutamate 5-semialdehyde.
  Evidence for the pathway: by sequence model

Pathway: L-arginine biosynthesis (amino-acid biosynthesis) in Prochlorococcus marinus (strain AS9601).
